# EXOC5
Organism: Homo sapiens

Complexes listed under this subunit:
Exocyst EXOC5-EXOC6 subcomplex: EXOC5, EXOC6 [CORUM; PMID 25964651]